corticosteroid side-chain-isomerase
Rhea reaction RHEA:17861

Enzyme classification: EC 5.3.1.21, corticosteroid side-chain-isomerase
Equation: 21-hydroxyprogesterone = 20-hydroxy-3-oxopregn-4-en-21-al
Left side:
- 21-hydroxyprogesterone [11-deoxycorticosterone]: CHEBI:16973; formula C21H30O3, charge 0; SMILES C[C@]12CC[C@H]3[C@@H](CCC4=CC(=O)CC[C@@]43C)[C@@H]1CC[C@@H]2C(=O)CO
Right side:
- 20-hydroxy-3-oxopregn-4-en-21-al: CHEBI:15690; formula C21H30O3, charge 0; SMILES C[C@]12CC[C@H]3[C@@H](CCC4=CC(=O)CC[C@@]43C)[C@@H]1CC[C@@H]2C(O)C=O
Reaction SMILES (left to right): [H][C@@]12CCC3=CC(=O)CC[C@]3(C)[C@@]1([H])CC[C@@]1(C)[C@@]2([H])CC[C@]1([H])C(=O)CO>>[H]C(=O)C(O)[C@H]1CC[C@@]2([H])[C@]3([H])CC/C4=C/C(=O)CC[C@]4(C)[C@@]3([H])CC[C@]12C
Status: approved, chemically balanced.
Gene Ontology function: GO:0004110 corticosteroid side-chain-isomerase activity
Cross-references: MetaCyc CORTICOSTEROID-SIDE-CHAIN-ISOMERASE-RXN; KEGG R04165

Literature: PMID:7391077, PMID:901753
